Candidate Homo sapiens genes, from OCR of the figure and alias matching: DEPTOR, MTOR, MLST8, PRR5, RICTOR

Caption: (A) TORC1 and TORC2 subunits and processes controlled by the complexes. (B) Target Of Rapamycin Complexes (TORC1 and TORC2) subunits in various model organisms used in ageing research.
Paper: The Target of Rapamycin Signalling Pathway in Ageing and Lifespan Regulation. Ivana Bjedov, et al. Genes (Basel). 2020 Sep;11(9):1043. PMC7565554, F1
Pathway figure: TORC1 and TORC2 subunits and processes controlled by the complexes
